Keratinocyte proline-rich protein (gene KPRP, UniProt Q5T749, HMDBP07767, locus 1q21.3); also called hKPRP

Organism: Homo sapiens
Location: Cytoplasm

Associated metabolites
Calcium

References
PMID 16710414, PMID 16297201